Organism: Nocardioides sp. (strain ATCC BAA-499 / JS614)

Sub-pathway: biotin from 7,8-diaminononanoate
Step 2 of 2: Biotin synthase, gene bioB (Noca_3415), UniProt A1SM80, EC 2.8.1.6
  (4R,5S)-dethiobiotin + (sulfur carrier)-SH + 2 reduced [2Fe-2S]-[ferredoxin] + 2 S-adenosyl-L-methionine = (sulfur carrier)-H + biotin + 2 5'-deoxyadenosine + 2 L-methionine + 2 oxidized [2Fe-2S]-[ferredoxin] [RHEA:22060]
  Cofactors: [4Fe-4S] cluster, [2Fe-2S] cluster
  Evidence for the pathway: by sequence model

Pathway: biotin biosynthesis (cofactor biosynthesis) in Nocardioides sp. (strain ATCC BAA-499 / JS614).
